CAVIN4: pathway-derived functional interactions
Reactome functional interaction network. Organism: Homo sapiens.

- CAVIN4 is acted on by [expression control] CTCF, EP300.